Calcineurin-regulated NFAT-dependent transcription in lymphocytes

Organism: Homo sapiens
Source: NCI-Nature Pathway Interaction Database nfat_tfpathway

Outcomes:
- CD4-positive CD25-positive alpha-beta regulatory T cell lineage commitment: activators (+): CTLA4
- CD4-positive CD25-positive alpha-beta regulatory T cell lineage commitment: activators (+): IL2R alpha (IL2RA)
- activation-induced cell death of T cells: negative regulators: NFATc A-alpha (NFATC1)
- T-helper 2 cell differentiation: activators (+): IL4
- T cell activation: activators (+): IL2
- T cell anergy: activators (+): CBL-b (CBLB)
- T cell anergy: activators (+): NFAT1 (NFATC2) {active, O-phospho-L-serine at 53, O-phospho-L-serine at 56, O-phospho-L-threonine at 116, O-phospho-L-serine at 168, O-phospho-L-serine at 243, sumoylated lysine at 682, sumoylated lysine at 895}
- T cell anergy: activators (+): GRAIL (RNF128)
- T cell anergy: negative regulators: JUN/FOSNFAT1-c-4 {active}
- T cell anergy: activators (+): ITCH
- T-helper 1 cell differentiation: activators (+): IFN-gamma (IFNG)

Steps (the source gives no order; links and order are inferred where one step's product is used by another):

Step 1. Complex assembly
Equation: Fos {active, O-phospho-L-threonine at 232, O-phospho-L-threonine at 325, O-phospho-L-threonine at 331, O-phospho-L-serine at 374} + Jun {active, O-phospho-L-serine at 63, O-phospho-L-serine at 73} + NFAT1-c-4-active (NFATC2) {active} + p21SNFT (BATF3) -> JUN/FOSNFAT1-c-4 {active} + JUN/NFAT1-c-4/p21SNFT {active}
Compartment: nucleus
Where:
  NFAT1-c-4-active (NFATC2) {active} = any of NFATc (NFATC1) {active}, NFAT1 (NFATC2) {active, O-phospho-L-serine at 53, O-phospho-L-serine at 56, O-phospho-L-serine at 99, O-phospho-L-threonine at 116, O-phospho-L-serine at 168, O-phospho-L-serine at 236, O-phospho-L-serine at 243, O-phospho-L-serine at 363, sumoylated lysine at 682, sumoylated lysine at 895}, NFAT4 (NFATC3) {active}
  JUN/FOSNFAT1-c-4 {active} = complex of Fos {O-phospho-L-serine, O-phospho-L-threonine}, Jun {O-phospho-L-serine at 63, O-phospho-L-serine at 73}, NFAT1-c-4-active (NFATC2) {active}
  JUN/NFAT1-c-4/p21SNFT {active} = complex of Jun {O-phospho-L-serine at 63, O-phospho-L-serine at 73}, NFAT1-c-4-active (NFATC2) {active}, p21SNFT (BATF3)
PMID: 10878360, 8397339, 1737937
Leads to: step 9, step 37, step 10, step 20, step 29, step 11, step 21, step 12, step 13, step 14, step 15, step 7, step 38, step 16, step 17, step 26, step 8, step 18, T cell anergy

Step 2. Complex assembly
Equation: NFAT1 (NFATC2) {active, O-phospho-L-serine at 53, O-phospho-L-serine at 56, O-phospho-L-threonine at 116, O-phospho-L-serine at 168, O-phospho-L-serine at 243, sumoylated lysine at 682, sumoylated lysine at 895} [nucleus] + Fos {active, O-phospho-L-threonine at 232, O-phospho-L-threonine at 325, O-phospho-L-threonine at 331, O-phospho-L-serine at 374} [nucleus] + FOXP3 + Jun {active, O-phospho-L-serine at 63, O-phospho-L-serine at 73} [nucleus] -> JUN/FOS/NFAT1 {active} [nucleus] + NFAT1/FOXP3
Where:
  JUN/FOS/NFAT1 {active} = complex of NFAT1 (NFATC2) {active, O-phospho-L-serine at 53, O-phospho-L-serine at 56, O-phospho-L-threonine at 116, O-phospho-L-serine at 168, O-phospho-L-serine at 243, sumoylated lysine at 682, sumoylated lysine at 895}, Fos {O-phospho-L-serine, O-phospho-L-threonine}, Jun {O-phospho-L-serine at 63, O-phospho-L-serine at 73}
  NFAT1/FOXP3 = complex of NFAT1 (NFATC2) {active, O-phospho-L-serine at 53, O-phospho-L-serine at 56, O-phospho-L-threonine at 116, O-phospho-L-serine at 168, O-phospho-L-serine at 243, sumoylated lysine at 682, sumoylated lysine at 895}, FOXP3
PMID: 16873067
Leads to: step 3, step 5, step 4

Step 3. Gene expression
Product: CTLA4
Activators (+): NFAT1/FOXP3
PMID: 16873067
Leads to: CD4-positive CD25-positive alpha-beta regulatory T cell lineage commitment

Step 4. Gene expression
Product: IL2R alpha (IL2RA)
Compartment: integral to membrane
Activators (+): NFAT1/FOXP3
PMID: 16873067
Leads to: CD4-positive CD25-positive alpha-beta regulatory T cell lineage commitment

Step 5. Gene expression
Product: IL2
Compartment: extracellular region
Activators (+): JUN/FOS/NFAT1 {active} [nucleus]
Negative regulators: NFAT1/FOXP3
PMID: 16873067

Step 6. Complex assembly
Equation: Fos {active, O-phospho-L-threonine at 232, O-phospho-L-threonine at 325, O-phospho-L-threonine at 331, O-phospho-L-serine at 374} + ICER1 + Jun {active, O-phospho-L-serine at 63, O-phospho-L-serine at 73} + NFAT1-c-4-active (NFATC2) {active} -> JUN/FOSNFAT1-c-4 {active} + NFAT1-c-4/ICER1 {active}
Compartment: nucleus
Where:
  NFAT1-c-4/ICER1 {active} = complex of NFAT1-c-4-active (NFATC2) {active}, ICER1
PMID: 9545284
Leads to: step 9, step 37, step 10, step 20, step 29, step 11, step 21, step 12, step 13, step 14, step 15, step 7, step 38, step 16, step 17, step 26, step 8, step 18, T cell anergy

Step 7. Gene expression
Product: IL2R alpha (IL2RA)
Compartment: integral to membrane
Activators (+): JUN/FOSNFAT1-c-4 {active} [nucleus]
PMID: 12065418
Leads to: CD4-positive CD25-positive alpha-beta regulatory T cell lineage commitment

Step 8. Gene expression
Product: IFN-gamma (IFNG)
Compartment: extracellular region
Activators (+): the process T-helper 1 cell lineage commitment | JUN/FOSNFAT1-c-4 {active} [nucleus] | T-bet (TBX21)
PMID: 8623163
Leads to: T-helper 1 cell differentiation

Step 9. Gene expression
Product: IL5
Compartment: extracellular region
Activators (+): JUN/FOSNFAT1-c-4 {active} [nucleus]
PMID: 12452838, 9195954

Step 10. Gene expression
Product: IL2
Compartment: extracellular region
Activators (+): JUN/FOSNFAT1-c-4 {active} [nucleus]
Negative regulators: NFAT1-c-4/ICER1 {active} [nucleus]
PMID: 9545284

Step 11. Gene expression
Product: GM-CSF (CSF2)
Compartment: extracellular region
Activators (+): JUN/FOSNFAT1-c-4 {active} [nucleus]
PMID: 7891702, 8240350

Step 12. Gene expression
Product: IL2
Compartment: extracellular region
Activators (+): JUN/FOSNFAT1-c-4 {active} [nucleus]
Negative regulators: JUN/NFAT1-c-4/p21SNFT {active} [nucleus]
PMID: 10878360

Step 13. Gene expression
Product: IL4
Compartment: extracellular region
Activators (+): JUN/FOSNFAT1-c-4 {active} [nucleus]
PMID: 10970869, 7749982, 8284217

Step 14. Gene expression
Product: IL-3 (IL3)
Compartment: extracellular region
Activators (+): JUN/FOSNFAT1-c-4 {active} [nucleus] | Oct-1 (POU2F1) [nucleus]
PMID: 9047239

Step 15. Gene expression
Product: IL8 (CXCL8)
Compartment: extracellular region
Activators (+): JUN/FOSNFAT1-c-4 {active} [nucleus]
PMID: 7510691

Step 16. Gene expression
Product: FASLG
Compartment: extracellular region
Activators (+): PKC theta (PRKCQ) {active} [plasma membrane] | JUN/FOSNFAT1-c-4 {active} [nucleus]
PMID: 10970869, 10570264

Step 17. Gene expression
Product: COX-2 (PTGS2)
Activators (+): JUN/FOSNFAT1-c-4 {active} [nucleus]
PMID: 10816557, 11356833

Step 18. Gene expression
Product: CD40LG
Activators (+): JUN/FOSNFAT1-c-4 {active} [nucleus]
PMID: 11254715

Step 19. Complex assembly
Equation: Fos {active, O-phospho-L-threonine at 232, O-phospho-L-threonine at 325, O-phospho-L-threonine at 331, O-phospho-L-serine at 374} + Jun {active, O-phospho-L-serine at 63, O-phospho-L-serine at 73} + NFAT1-c-4-active (NFATC2) {active} + PPARG {active} -> NFAT1-c-4/PPARG {inactive} + JUN/FOS/NFAT1-c-4 {active}
Compartment: nucleus
Where:
  NFAT1-c-4/PPARG {inactive} = complex of NFAT1-c-4-active (NFATC2) {active}, PPARG
  JUN/FOS/NFAT1-c-4 {active} = complex of Fos {O-phospho-L-serine, O-phospho-L-threonine}, NFAT1-c-4 (NFATC2) {active}, Jun {O-phospho-L-serine at 63, O-phospho-L-serine at 73}
PMID: 14573767, 10671476
Leads to: step 20, step 21

Step 20. Gene expression
Product: IL4
Compartment: extracellular region
Activators (+): JUN/FOSNFAT1-c-4 {active} [nucleus]
Negative regulators: NFAT1-c-4/PPARG {inactive} [nucleus]
PMID: 14573767

Step 21. Gene expression
Product: IL2
Compartment: extracellular region
Activators (+): JUN/FOSNFAT1-c-4 {active} [nucleus]
Negative regulators: NFAT1-c-4/PPARG {inactive} [nucleus]
PMID: 10671476

Step 22. Complex assembly
Equation: IRF4 [nucleus] + NFAT1-c-4-active (NFATC2) {active} [nucleus] + MAF [nucleus] -> NFAT1-c-4/MAF/IRF4
Where:
  NFAT1-c-4/MAF/IRF4 = complex of NFAT1-c-4-active (NFATC2) {active}, IRF4, MAF
PMID: 8674125, 11956291
Leads to: step 23

Step 23. Gene expression
Product: IL4
Compartment: extracellular region
Activators (+): NFAT1-c-4/MAF/IRF4
PMID: 8674125, 12374808, 11956291

Step 24. Gene expression
Product: EGR2
Activators (+): NFAT1-c-4-active (NFATC2) {active} [nucleus]
PMID: 10755616
Leads to: step 25, step 26

Step 25. Gene expression
Product: FASLG
Compartment: extracellular region
Activators (+): EGR2
PMID: 10755616

Step 26. Gene expression
Product: IL2
Compartment: extracellular region
Activators (+): JUN/FOSNFAT1-c-4 {active} [nucleus]
Negative regulators: EGR2
PMID: 15834410

Step 27. Gene expression
Product: NFATc A-alpha (NFATC1)
Compartment: cytoplasm
Activators (+): NFAT1-c-4-active (NFATC2) {active} [nucleus]
PMID: 12121669, 11786533
Leads to: activation-induced cell death of T cells

Step 28. Gene expression
Product: EGR3
Activators (+): NFAT1-c-4-active (NFATC2) {active} [nucleus]
PMID: 10755616
Leads to: step 29, step 30

Step 29. Gene expression
Product: IL2
Compartment: extracellular region
Activators (+): JUN/FOSNFAT1-c-4 {active} [nucleus]
Negative regulators: EGR3
PMID: 15834410

Step 30. Gene expression
Product: FASLG
Compartment: extracellular region
Activators (+): EGR3
PMID: 10755616

Step 31. Gene expression
Product: ITCH
Activators (+): CaM/Ca2+/Calcineurin A alpha-beta B1 {active, form 1}
Where:
  CaM/Ca2+/Calcineurin A alpha-beta B1 {active, form 1} = complex of Calcineurin A alpha-beta B1, CaM, Ca2+
  Calcineurin A alpha-beta B1 = any of Calcineurin A alpha B1, Calcineurin A beta B1
PMID: 14973438
Leads to: T cell anergy

Step 32. Complex assembly
Equation: EGR4 [nucleus] + 2 NFAT1-c-4-active (NFATC2) {active} [nucleus] -> NFAT1-c-4 (dimer)/EGR4
Where:
  NFAT1-c-4 (dimer)/EGR4 = complex of EGR4, 2 NFAT1-c-4-active (NFATC2) {active}
PMID: 12560487
Leads to: step 33

Step 33. Gene expression
Product: TNF-alpha
Compartment: extracellular region
Activators (+): NFAT1-c-4 (dimer)/EGR4
PMID: 8376940, 7982959, 12560487

Step 34. Complex assembly
Equation: JunB + NFAT1-c-4-active (NFATC2) {active} [nucleus] + Fra1 (FOSL1) -> JUNB/Fra1/NFAT1-c-4 {active} [nucleus]
Where:
  JUNB/Fra1/NFAT1-c-4 {active} = complex of JunB, NFAT1-c-4-active (NFATC2) {active}, Fra1 (FOSL1)
PMID: 8441422
Leads to: step 35

Step 35. Gene expression
Product: IL2
Compartment: extracellular region
Activators (+): JUNB/Fra1/NFAT1-c-4 {active} [nucleus]
PMID: 8441422

Step 36. Gene expression
Product: GRAIL (RNF128)
Activators (+): CaM/Ca2+/Calcineurin A alpha-beta B1 {active, form 1}
PMID: 14973438, 12705856
Leads to: step 37, step 38, T cell anergy

Step 37. Gene expression
Product: IL4
Compartment: extracellular region
Activators (+): JUN/FOSNFAT1-c-4 {active} [nucleus]
Negative regulators: GRAIL (RNF128)
PMID: 12705856

Step 38. Gene expression
Product: IL2
Compartment: extracellular region
Activators (+): JUN/FOSNFAT1-c-4 {active} [nucleus]
Negative regulators: GRAIL (RNF128)
PMID: 12705856

Step 39. Complex assembly
Equation: EGR1 [nucleus] + 2 NFAT1-c-4-active (NFATC2) {active} [nucleus] -> NFAT1-c-4 (dimer)/EGR1
Where:
  NFAT1-c-4 (dimer)/EGR1 = complex of EGR1, 2 NFAT1-c-4-active (NFATC2) {active}
PMID: 12560487
Leads to: step 40

Step 40. Gene expression
Product: TNF-alpha
Compartment: extracellular region
Activators (+): NFAT1-c-4 (dimer)/EGR1
PMID: 8376940, 7982959, 12560487

Step 41. Gene expression
Product: CBL-b (CBLB)
Activators (+): CaM/Ca2+/Calcineurin A alpha-beta B1 {active, form 1}
PMID: 14973438
Leads to: T cell anergy

Step 42. Gene expression
Product: IFN-gamma (IFNG)
Compartment: extracellular region
Activators (+): NFAT1 (NFATC2) {active, O-phospho-L-serine at 53, O-phospho-L-serine at 56, O-phospho-L-threonine at 116, O-phospho-L-serine at 168, O-phospho-L-serine at 243, sumoylated lysine at 682, sumoylated lysine at 895} [nucleus]
PMID: 14607827, 12055628, 10894164
Leads to: T-helper 1 cell differentiation

Step 43. Gene expression
Product: Ikaros (IKZF1)
Activators (+): NFAT1 (NFATC2) {active, O-phospho-L-serine at 53, O-phospho-L-serine at 56, O-phospho-L-threonine at 116, O-phospho-L-serine at 168, O-phospho-L-serine at 243, sumoylated lysine at 682, sumoylated lysine at 895} [nucleus]
PMID: 12086671

Step 44. Gene expression
Product: GBP3
Activators (+): NFAT1 (NFATC2) {active, O-phospho-L-serine at 53, O-phospho-L-serine at 56, O-phospho-L-threonine at 116, O-phospho-L-serine at 168, O-phospho-L-serine at 243, sumoylated lysine at 682, sumoylated lysine at 895} [nucleus]
PMID: 12086671

Step 45. Gene expression
Product: PTP1B (PTPN1)
Compartment: plasma membrane
Activators (+): NFAT1 (NFATC2) {active, O-phospho-L-serine at 53, O-phospho-L-serine at 56, O-phospho-L-threonine at 116, O-phospho-L-serine at 168, O-phospho-L-serine at 243, sumoylated lysine at 682, sumoylated lysine at 895} [nucleus]
PMID: 12086671

Step 46. Gene expression
Product: DGKA
Activators (+): NFAT1 (NFATC2) {active, O-phospho-L-serine at 53, O-phospho-L-serine at 56, O-phospho-L-threonine at 116, O-phospho-L-serine at 168, O-phospho-L-serine at 243, sumoylated lysine at 682, sumoylated lysine at 895} [nucleus]
PMID: 12086671

Step 47. Gene expression
Product: Pro-Caspase 3 (CASP3)
Activators (+): NFAT1 (NFATC2) {active, O-phospho-L-serine at 53, O-phospho-L-serine at 56, O-phospho-L-threonine at 116, O-phospho-L-serine at 168, O-phospho-L-serine at 243, sumoylated lysine at 682, sumoylated lysine at 895} [nucleus]
PMID: 12086671

Step 48. Gene expression
Product: GRG4 (TLE4)
Activators (+): NFAT1 (NFATC2) {active, O-phospho-L-serine at 53, O-phospho-L-serine at 56, O-phospho-L-threonine at 116, O-phospho-L-serine at 168, O-phospho-L-serine at 243, sumoylated lysine at 682, sumoylated lysine at 895} [nucleus]
PMID: 12086671

Step 49. Gene expression
Product: CDK4
Activators (+): E2F1
Negative regulators: NFAT1-c-4-active (NFATC2) {active} [nucleus]
PMID: 12453415

Step 50. Gene expression
Product: IL4
Compartment: extracellular region
Activators (+): the process T-helper 2 cell lineage commitment | NFAT1 (NFATC2) {active, O-phospho-L-serine at 53, O-phospho-L-serine at 56, O-phospho-L-threonine at 116, O-phospho-L-serine at 168, O-phospho-L-serine at 243, sumoylated lysine at 682, sumoylated lysine at 895} [nucleus] | GATA3
PMID: 12055628, 10894164

Step 51. Gene expression
Product: CD98 (SLC3A2)
Activators (+): NFAT1 (NFATC2) {active, O-phospho-L-serine at 53, O-phospho-L-serine at 56, O-phospho-L-threonine at 116, O-phospho-L-serine at 168, O-phospho-L-serine at 243, sumoylated lysine at 682, sumoylated lysine at 895} [nucleus]
PMID: 12086671

Step 52. Gene expression
Product: PTPRK
Activators (+): NFAT1 (NFATC2) {active, O-phospho-L-serine at 53, O-phospho-L-serine at 56, O-phospho-L-threonine at 116, O-phospho-L-serine at 168, O-phospho-L-serine at 243, sumoylated lysine at 682, sumoylated lysine at 895} [nucleus]
PMID: 12086671

Participating genes (48): BATF3, CASP3, CBLB, CD40LG, CDK4, CSF2, CTLA4, CXCL8, DGKA, E2F1, EGR1, EGR2, EGR3, EGR4, FASLG, FOS, FOSL1, FOXP3, GATA3, GBP3, IFNG, IKZF1, IL2, IL2RA, IL3, IL4, IL5, IRF4, ITCH, JUN, JUNB, MAF, NFATC1, NFATC2, NFATC3, O75519, P62158, POU2F1, PPARG, PRKCQ, PTGS2, PTPN1, PTPRK, RNF128, SLC3A2, TBX21, TLE4, TNF